Complex: FGF19-FGFR4-KLB complex, heparin induced
Species: Homo sapiens
Database: CORUM
Description: The results show that KLB is required for FGF19 binding to the cell surface FGFR4 and that heparin promotes this interaction.FGF19 requires KLB for binding to FGFR4, intracellular signaling, and downstreamgene modulation. The requirement for KLB restricts the endocrine activity of FGF19 to tissues that express both FGFR4 and KLB. The liver-specific activity of FGF19 is supported by this molecular mechanism.
Functions: positive regulation of protein phosphorylation; fibroblast growth factor receptor signaling pathway; positive regulation of ERK1 and ERK2 cascade
Cell line: HEK 293 cells, liver (mouse)
Purification: coimmunoprecipitation
Reference: PMID 17627937

Subunits (3):
- FGF19 (fibroblast growth factor 19): Fibroblast growth factor 19
- FGFR4 (fibroblast growth factor receptor 4): Fibroblast growth factor receptor 4
- KLB (klotho beta): Beta-klotho
